A drug

## Properties
Formula: C19H17ClN2O
Exact mass: 324.1029
Mol weight: 324.80

## Efficacy
Sedative-hypnotic

## Pathways of the targets
Neuroactive ligand-receptor interaction (hsa04080)
GABAergic synapse (hsa04727)

## Class
Neuropsychiatric agent
DG01567  GABA-A receptor agonist
DG01914  Anxiolytics, benzodiazepine derivatives

Name of this drug: Prazepam (JP18/USAN/INN)
KEGG drug D00470
Also called: Centrax (TN)

## Classification
Anatomical Therapeutic Chemical (ATC) classification > N NERVOUS SYSTEM > N05 PSYCHOLEPTICS > N05B ANXIOLYTICS > N05BA Benzodiazepine derivatives > N05BA11 Prazepam
Drug groups > Neuropsychiatric agent > DG01567  GABA-A receptor agonist
Drug groups > Neuropsychiatric agent > DG01914  Anxiolytics, benzodiazepine derivatives
Target-based classification of drugs > Ion channels > Ligand-gated ion channels > GABA (ionotropic) > GABR
Drugs listed in the Japanese Pharmacopoeia > Chemicals
Narcotics and psychotropics in Japan [br08308.html] > Psychotropics by Cabinet order Article 3 (78 substances)

## Comment
Benzodiazepine derivative
Same as: C07366
ATC code: N05BA11

## Cross-references
CAS: 2955-38-6
PubChem: 7847536
LigandBox: D00470
NIKKAJI: J3.397I
